Naluzotan (USAN/INN)
KEGG drug D09358

Properties
- Formula: C23H38N4O3S
- Exact mass: 450.2665
- Mol weight: 450.64

Efficacy
- Antianxiety, Antidepressant, Serotonin 5-HT1A receptor agonist

Targets
- HTR1A

Pathways of the targets
- Neuroactive ligand-receptor interaction (hsa04080)
- Serotonergic synapse (hsa04726)

Class
- Neuropsychiatric agent
- DG01483  5-HT1A-receptor agonist

Classification
- Drug groups > Neuropsychiatric agent > DG01483  5-HT1A-receptor agonist > DG01279  Naluzotan
- Target-based classification of drugs > G Protein-coupled receptors > Rhodopsin family > Serotonin > HTR1A

Comment
- Treatment of psychiatric disorders
- Chemical structure group: DG01279

Cross-references
- CAS: 740873-06-7
- PubChem: 96026038
- LigandBox: D09358
